N1b-N1c:*-C1b:C1b+P1a-C1b+P1a
KEGG reaction class RC02246 (atom-type changes at the reaction centre, the different atoms and the matched atoms)

[Substrate-product pairs]
  Cyclophosphamide / Dechloroethylcyclophosphamide

[Reactions]
  Cyclophosphamide <=> Dechloroethylcyclophosphamide + Chloroacetaldehyde (R08276)

[Pathways]
  Drug metabolism - cytochrome P450 (rn00982)

[Orthologs]
  cytochrome P450 family 3 subfamily A4 [EC:1.14.13.32 1.14.14.55 1.14.14.56 1.14.14.57 1.14.14.73 1.14.14.-] (K17689)
